MNXR146564: Trimethylamine N-oxide reductase (demethylmenaquinol 8)

Reaction: trimethylamine (MNXM1094294) [side 1] + 2-demethylmenaquinone-8 (MNXM2178) [side 2] + H2O (WATER) [side 1] = H(+) (MNXM1) [side 1] + 2-demethylmenaquinol-8 (MNXM558) [side 2] + trimethylamine N-oxide (MNXM736072) [side 1]
Mass and charge balanced. Transport between compartments.

The same reaction in each source database:
- BiGG TMAOR2e (Trimethylamine N-oxide reductase (demethylmenaquinol 8)): 2-Demethylmenaquinone 8 [cytosol] + H2O H2O [extracellular] + Trimethylamine [extracellular] = 2-Demethylmenaquinol 8 [cytosol] + H+ [extracellular] + Trimethylamine N-oxide [extracellular]
- BiGG TMAOR2pp (Trimethylamine N-oxide reductase (demethylmenaquinol 8) (periplasm)): 2-Demethylmenaquinone 8 [cytosol] + H2O H2O [periplasm] + Trimethylamine [periplasm] = 2-Demethylmenaquinol 8 [cytosol] + H+ [periplasm] + Trimethylamine N-oxide [periplasm]
- ModelSEED rxn09316 (Trimethylamine N-oxide reductase (demethylmenaquinol 8) (periplasm); TMAOR2pp; Trimethylamine N-oxide reductase (demethylmenaquinol 8)): H+ [inside] + (CH3)3NO [inside] + 2-Demethylmenaquinol 8 [outside] = H2O [inside] + (CH3)3N [inside] + 2-Demethylmenaquinone 8 [outside]
- ModelSEED rxn10128 (Trimethylamine N-oxide reductase (demethylmenaquinol 8); TMAOR2e): H+ [inside] + (CH3)3NO [inside] + 2-Demethylmenaquinol 8 [outside] = H2O [inside] + (CH3)3N [inside] + 2-Demethylmenaquinone 8 [outside]
